MNXR106084: Resistance-Nodulation-Cell Division (RND)

Reaction: hydrogencarbonate [side 1] + Glutathionyl-leuc4 [side 1] + taurolithocholate 3-sulfate [side 2] = hydrogencarbonate [side 2] + Glutathionyl-leuc4 [side 2] + taurolithocholate 3-sulfate [side 1]
Mass and charge balanced. Transport between compartments.
Compounds:
- hydrogencarbonate (MNXM1094693; chebi:17544), CHO3, charge -1, SMILES [H]OC(=O)[O-]
- Glutathionyl-leuc4 (MNXM162246; biggM:HC02199)
- taurolithocholate 3-sulfate (MNXM1950; chebi:58301), C26H43NO8S2, charge -2, SMILES C[C@H](CCC(=O)NCCS(=O)(=O)[O-])[C@H]1CC[C@H]2[C@@H]3CC[C@@H]4C[C@H](OS(=O)(=O)[O-])CC[C@]4(C)[C@H]3CC[C@]12C
EC numbers: 2.A.60.1.14

The same reaction in each source database:
- BiGG r2187 (Resistance-Nodulation-Cell Division (RND)): Bicarbonate [extracellular] + 2-[(4R)-4-[(1S,2S,5R,7R,10R,11S,14R,15R)-2,15-dimethyl-5-(sulfonatooxy)tetracyclo[8.7.0.0^{2,7}.0^{11,15}]heptadecan-14-yl]pentanamido]ethane-1-sulfonate [cytosol] + Glutathionyl-leuc4 [extracellular] = Bicarbonate [cytosol] + 2-[(4R)-4-[(1S,2S,5R,7R,10R,11S,14R,15R)-2,15-dimethyl-5-(sulfonatooxy)tetracyclo[8.7.0.0^{2,7}.0^{11,15}]heptadecan-14-yl]pentanamido]ethane-1-sulfonate [extracellular] + Glutathionyl-leuc4 [cytosol]
